Caption: The cellular effects of extracellular ADO in the regulation of lymphocyte functions. After A2AR stimulation, regulatory T cells (Tregs) increased proliferation and expression of CTLA-4, CD39, and CD73, and inhibited CD8+ T cell proliferation []. CD4+ T cells decreased the production of IL-2, TNFα, IL-6, and IFNγ, and enhanced the production of IL-10 [,,]. In NK cells, ADO suppresses the production of IL-2, TNF-α, IFN-γ, and granulocyte macrophage colony-stimulating factor (GM-CSF) and blocks their cytolytic activity []. In CD8+ T cells, ADO suppresses the production of IL-2 and IFN-γ and blocks their cytolytic activity [,].
Paper: Inhibition of the Adenosinergic Pathway in Cancer Rejuvenates Innate and Adaptive Immunity. Juliana Hofstätter Azambuja, et al. Int J Mol Sci. 2019 Nov;20(22):5698. PMC6888217, F4
Pathway figure: Cellular effects of extracellular ADO in the regulation of lymphocyte functions
